Pathway figure: Diagram of the heme biosynthetic pathway
Paper: Liver Failure after Hydroxycut™ Use in a Patient with Undiagnosed Hereditary Coproporphyria. Stephanie Haimowitz, et al. J Gen Intern Med. 2015 Jun;30(6):856-859. PMC4441672, F1

Caption: Diagram of the heme biosynthetic pathway. Horizontal arrows denote the enzyme used in each step. Horizontal lines refer to the porphyria that results from the corresponding enzyme deficiency.
